Organism: Actinobacillus succinogenes (strain ATCC 55618 / DSM 22257 / CCUG 43843 / 130Z)

Sub-pathway: AMP from ADP
Step 1 of 1: Adenylate kinase, gene adk (Asuc_1819), UniProt A6VQC3, EC 2.7.4.3
  AMP + ATP = 2 ADP [RHEA:12973]
  Location: Cytoplasm
  Function: Catalyzes the reversible transfer of the terminal phosphate group between ATP and AMP. Plays an important role in cellular energy homeostasis and in adenine nucleotide metabolism.
  Evidence for the pathway: by sequence model

Sub-pathway: AMP from adenine
Step 1 of 1: Adenine phosphoribosyltransferase, gene apt (Asuc_0970), UniProt A6VMZ1, EC 2.4.2.7
  AMP + diphosphate = 5-phospho-alpha-D-ribose 1-diphosphate + adenine [RHEA:16609]
  Location: Cytoplasm
  Evidence for the pathway: by sequence model

Pathway: AMP biosynthesis via salvage pathway (purine metabolism) in Actinobacillus succinogenes (strain ATCC 55618 / DSM 22257 / CCUG 43843 / 130Z).
